Organism: Saccharomyces cerevisiae S288C
Source: YHTP2008, clusters from affinity purification and mass spectrometry

Subunits:
1. RAD18
2. RAD6

Related known complex: Rad6p-Rad18p complex

Complex: High-throughput cluster 338